Automatic matches of the figure's words to Homo sapiens gene names (unchecked): KLHL27, CPP, CP

Caption: A schematic of the tanshinone biosynthetic pathway. AACT: acetyl-CoA C-acetyltransferase, HMGS: hydroxymethylglutaryl-CoA synthase, HMGR: 3-hydroxy-3-methylglutaryl-CoA reductase, MK: mevalonate kinase, PMK: 5-phosphomevalonate kinase, MDC: mevalonate pyrophosphate decarboxylase, DXS: 1-deoxy-D-xylulose-5-phosphate synthase, DXR: 1-deoxy-D-xylulose 5-phosphate reductoisomerase, MCT: 2-C-methyl-D-erythritol 4-phosphate cytidylyltransferase, CMK: 4-diphosphocytidyl-2-C-methyl-D-erythritol kinase, MDS: 2-C-methyl-D-erythritol 2,4-cyclodiphosphate synthase, HDS: 4-hydroxy-3-methylbut-2-enyl diphosphate synthase, HDR: 4-hydroxy-3-methylbut-2-enyl diphosphate reductase, IPP: isopentenyl pyrophosphate, DMAPP: dimethylallyl pyrophosphate, IDI: isopentenyl pyrophosphate isomerase, GGPP: geranylgeranyl diphosphate, GGPPS: geranylgeranyl diphosphate synthase, CPP: copalyl diphosphate, CPS: CPP synthase, and KSL: kaurene synthase-like cyclase.
Paper: Transcriptomic analysis reveals potential genes involved in tanshinone biosynthesis in Salvia miltiorrhiza. Yujie Chang, et al. Sci Rep. 2019;9:14929. PMC6797793, F1
Pathway figure: A schematic of the tanshinone biosynthetic pathway
